Regulated entity: SEPTIN9
Type: protein
Organism: Homo sapiens
Identifier: Q9UHD8
Protein name: Septin-9

Curated causal relations that act on it:
RTKN (Rhotekin) down-regulates SEPTIN9 (indirect).
  Evidence (PMID 16007136; Homo sapiens): We identified rhotekin, a downstream effector for rho, as a candidate regulator organizing septin structures through filament disruption.